An enzyme

## Reaction
  (1) S-adenosyl-L-methionine + 3,7-dimethylxanthine = S-adenosyl-L-homocysteine + 1,3,7-trimethylxanthine
  (2) S-adenosyl-L-methionine + 1,7-dimethylxanthine = S-adenosyl-L-homocysteine + 1,3,7-trimethylxanthine
  (3) S-adenosyl-L-methionine + 7-methylxanthine = S-adenosyl-L-homocysteine + 3,7-dimethylxanthine

## Reactions in KEGG
  S-Adenosyl-L-methionine + 7-Methylxanthine <=> S-Adenosyl-L-homocysteine + Theobromine (R07919)
  S-Adenosyl-L-methionine + Theobromine <=> S-Adenosyl-L-homocysteine + Caffeine (R07920)
  S-Adenosyl-L-methionine + 1,7-Dimethylxanthine <=> S-Adenosyl-L-homocysteine + Caffeine (R07921)

## Substrates
  S-adenosyl-L-methionine; 3,7-dimethylxanthine; 1,7-dimethylxanthine; 7-methylxanthine

## Products
  S-adenosyl-L-homocysteine; 1,3,7-trimethylxanthine; 3,7-dimethylxanthine

## Pathways
  Caffeine metabolism (map00232)
  Metabolic pathways (map01100)
  Biosynthesis of secondary metabolites (map01110)
  Microbial metabolism in diverse environments (map01120)

This enzyme is caffeine synthase.
EC 2.1.1.160
Class: Transferases > Transferring one-carbon groups > Methyltransferases
Systematic name: S-adenosyl-L-methionine:3,7-dimethylxanthine N1-methyltransferase
Also called: dimethylxanthine methyltransferase; 3N-methyltransferase; DXMT; CCS1; S-adenosyl-L-methionine:3,7-dimethylxanthine 1-N-methyltransferase

## Comment
  Paraxanthine is the best substrate for this enzyme but the paraxanthine pathway is considered to be a minor pathway for caffeine biosynthesis [2,3].

## Orthologs
  caffeine synthase (DXMT, K12731)

## History
  EC 2.1.1.160 created 2007

## References
  Kato M et al. Purification and characterization of caffeine synthase from tea leaves. Plant Physiol 120:579-86 (1999) PMID:10364410
  Mizuno K et al. Isolation of a new dual-functional caffeine synthase gene encoding an enzyme for the conversion of 7-methylxanthine to caffeine from coffee (Coffea arabica L.). FEBS Lett 534:75-81 (2003) PMID:12527364
  Uefuji H et al. Molecular cloning and functional characterization of three distinct N-methyltransferases involved in the caffeine biosynthetic pathway in coffee plants. Plant Physiol 132:372-80 (2003) PMID:12746542
  Kato M et al. Caffeine synthase gene from tea leaves. Nature 406:956-7 (2000) PMID:10984041
